YIH1 (SGD:S000000655)
Organism: Saccharomyces cerevisiae S288C
Type: Gene Ontology causal activity model

Annotated activities:
- YIH1 has actin monomer binding [direct assay: PMID 15126500]
- YIH1 acts in negative regulation of protein phosphorylation [mutant phenotype: PMID 15126500]
- YIH1 has protein kinase inhibitor activity [mutant phenotype: PMID 15126500]
- YIH1 has ribosome binding [direct assay: PMID 22404850]
Other statements:
- YIH1 (located in cytoplasm) [high throughput direct assay: PMID 14562095]
- YIH1 (located in nucleus) [high throughput direct assay: PMID 14562095]